MNXR114856: protein-N6-(1-hydroxy-2-oxopropyl)-L-lysine hydrolase

Reaction: Protein N6-(1-hydroxy-2-oxopropyl)-L-lysine + H2O = H(+) + Protein lysine + lactate
Mass and charge balanced.
EC numbers: 3.5.1.124 (protein deglycase)

The same reaction in each source database:
- KEGG R11563 (protein-N6-(1-hydroxy-2-oxopropyl)-L-lysine hydrolase): Protein N6-(1-hydroxy-2-oxopropyl)-L-lysine + H2O <=> Protein lysine + Lactate
